mitfa (ZFIN:ZDB-GENE-990910-11)
GO-CAM causal activity model. Organism: Danio rerio.

Annotated activities:
- mitfa has DNA-binding transcription factor activity, RNA polymerase II-specific [PMID 11543618]
- mitfa acts causally upstream of or within melanocyte differentiation [PMID 21146516]
- mitfa acts causally upstream of or within DNA-templated transcription [PMID 11543618]
- mitfa acts causally upstream of or within circadian rhythm [PMID 26278158]
- mitfa acts causally upstream of or within pigmentation [PMID 25214630]
- mitfa has protein dimerization activity [PMID 11543618]
Other statements:
- mitfa (located in nucleoplasm) [PMID 11543618]